Porous media SPT body model (SBML model, repository matthiaskoenig/sbmlutils)

Porous media SPT body model
The content of this model has been carefully created in a manual research effort. This file has been created by Matthias König using sbmlutils. For questions contact [e-mail removed]. Copyright © 2024 Matthias König.
This work is licensed under a Creative Commons Attribution 4.0 International License.
Redistribution and use of any part of this model, with or without modification, are permitted provided that the following conditions are met:
Redistributions of this SBML file must retain the above copyright notice, this list of conditions and the following disclaimer.
Redistributions in a different form must reproduce the above copyright notice, this list of conditions and the following disclaimer in the documentation and/or other materials provided with the distribution.

Compartments: rest of body (size 1) FMA:62955, NCIT:C14250; gut (size 1) FMA:45615, BTO:0000545; kidney (size 1) FMA:7203, BTO:0000671; liver (size 1) FMA:7197, BTO:0000759; lung (size 1) FMA:7195, BTO:0000763; venous blood (size 1) BTO:0000131, NCIT:C13356; arterial blood (size 1) BTO:0000131, NCIT:C13356; urine (size 1) FMA:12274, NCIT:C13283; feces (size 1) FMA:64183, NCIT:C13234; stomach (size 1) FMA:7148, NCIT:C12391; portal plasma (size 1) BTO:0000131, NCIT:C13356; hepatic venous plasma (size 1) BTO:0000131, NCIT:C13356; ki tissue (size 1) FMA:45732, NCIT:C74601; ki plasma (size 1) NCIT:C13356, BTO:0000131; li tissue (size 1) FMA:45732, NCIT:C74601; li plasma (size 1) NCIT:C13356, BTO:0000131; lu tissue (size 1) FMA:45732, NCIT:C74601; lu plasma (size 1) NCIT:C13356, BTO:0000131; gu tissue (size 1) FMA:45732, NCIT:C74601; gu plasma (size 1) NCIT:C13356, BTO:0000131; re tissue (size 1) FMA:45732, NCIT:C74601; re plasma (size 1) NCIT:C13356, BTO:0000131; intestinal lumen (inner part of intestine) (size 1.15425) FMA:14586; intestinal lining (enterocytes) (size 1) ; apical membrane (intestinal membrane enterocytes) (size nan) FMA:84666, GO:0016324; basolateral membrane (intestinal membrane enterocytes) (size nan) FMA:84669, GO:0016323; stomach (size 1) FMA:7148, NCIT:C12391

Species
- S (kidney plasma): symbol Cki_plasma_S; in ki plasma; initial 0; NCIT:C120264
- S (liver plasma): symbol Cli_plasma_S; in li plasma; initial 0; NCIT:C120264
- S (lung plasma): symbol Clu_plasma_S; in lu plasma; initial 0; NCIT:C120264
- S (gut plasma): symbol Cgu_plasma_S; in gu plasma; initial 0; NCIT:C120264
- S (rest plasma): symbol Cre_plasma_S; in re plasma; initial 0; NCIT:C120264
- S (arterial blood plasma): symbol Car_S; in arterial blood; initial 0; NCIT:C120264
- S (venous blood plasma): symbol Cve_S; in venous blood; initial 0; NCIT:C120264
- S (portal vein plasma): symbol Cpo_S; in portal plasma; initial 0; NCIT:C120264
- S (hepatic vein plasma): symbol Chv_S; in hepatic venous plasma; initial 0; NCIT:C120264
- S (feces): symbol Afeces_S; in feces; initial 0; NCIT:C120264
- S (gut): symbol Cgu_S; in gut; initial 0; NCIT:C120264
- P (kidney plasma): symbol Cki_plasma_P; in ki plasma; initial 0; NCIT:C51980
- P (liver plasma): symbol Cli_plasma_P; in li plasma; initial 0; NCIT:C51980
- P (lung plasma): symbol Clu_plasma_P; in lu plasma; initial 0; NCIT:C51980
- P (gut plasma): symbol Cgu_plasma_P; in gu plasma; initial 0; NCIT:C51980
- P (rest plasma): symbol Cre_plasma_P; in re plasma; initial 0; NCIT:C51980
- P (arterial blood plasma): symbol Car_P; in arterial blood; initial 0; NCIT:C51980
- P (venous blood plasma): symbol Cve_P; in venous blood; initial 0; NCIT:C51980
- P (portal vein plasma): symbol Cpo_P; in portal plasma; initial 0; NCIT:C51980
- P (hepatic vein plasma): symbol Chv_P; in hepatic venous plasma; initial 0; NCIT:C51980
- P (urine): symbol Aurine_P; in urine; initial 0; NCIT:C51980
- substrate S: symbol LI__S; in li tissue; initial 0; NCIT:C120264
- product P: symbol LI__P; in li tissue; initial 0; NCIT:C51980
- toxic product T: symbol LI__T; in li tissue; initial 0; NCIT:C28004
- protein (enzyme): symbol LI__protein; in li tissue; initial 1; NCIT:C17021; FMA:67257. Enzyme that catalyzes the reactions of S -> P + T (e.g. cytochrome P450).
- S (stomach): symbol GU__S_stomach; in stomach; initial 0; fixed; NCIT:C120264

Reactions
1. iv S: (nothing) => S (venous blood plasma)
   rate = Ki_S * IVDOSE_S / Mr_S
   NCIT:C38276
2. inflow kidney S: S (arterial blood plasma) => S (kidney plasma)
   rate = Qki * Car_S
3. outflow kidney S: S (kidney plasma) => S (venous blood plasma)
   rate = Qki * Cki_plasma_S
4. arterial inflow liver S: S (arterial blood plasma) => S (liver plasma)
   rate = (1 - f_shunts) * Qha * Car_S
5. flow arterial shunts: S (arterial blood plasma) => S (hepatic vein plasma)
   rate = f_shunts * Qha * Car_S
6. outflow po S: S (portal vein plasma) => S (liver plasma)
   rate = (1 - f_shunts) * Qpo * Cpo_S
7. flow portal shunts: S (portal vein plasma) => S (hepatic vein plasma)
   rate = f_shunts * Qpo * Cpo_S
8. outflow liver S: S (liver plasma) => S (hepatic vein plasma)
   rate = (1 - f_tpm) * (1 - f_shunts) * (Qpo + Qha) * Cli_plasma_S
   Shut down for porous media simulation.
9. outflow hepatic vein S: S (hepatic vein plasma) => S (venous blood plasma)
   rate = Qh * Chv_S
10. solute flux in liver S: S (liver plasma) => (nothing)
   rate = f_tpm * (1 - f_shunts) * (Qpo + Qha) * Cli_plasma_S
   Dummy reaction for TPM model.
11. solute flux out of liver S: (nothing) => S (hepatic vein plasma)
   rate = f_tpm * soluteflux_out_S
12. inflow lung S: S (venous blood plasma) => S (lung plasma)
   rate = Qlu * Cve_S
13. outflow lung S: S (lung plasma) => S (arterial blood plasma)
   rate = Qlu * Clu_plasma_S
14. inflow gut S: S (arterial blood plasma) => S (gut plasma)
   rate = Qgu * Car_S
15. outflow gut S: S (gut plasma) => S (portal vein plasma)
   rate = Qgu * Cgu_plasma_S
16. inflow rest S: S (arterial blood plasma) => S (rest plasma)
   rate = Qre * Car_S
17. outflow rest S: S (rest plasma) => S (venous blood plasma)
   rate = Qre * Cre_plasma_S
18. inflow kidney P: P (arterial blood plasma) => P (kidney plasma)
   rate = Qki * Car_P
19. outflow kidney P: P (kidney plasma) => P (venous blood plasma)
   rate = Qki * Cki_plasma_P
20. arterial inflow liver P: P (arterial blood plasma) => P (liver plasma)
   rate = (1 - f_shunts) * Qha * Car_P
21. flow arterial shunts: P (arterial blood plasma) => P (hepatic vein plasma)
   rate = f_shunts * Qha * Car_P
22. outflow po P: P (portal vein plasma) => P (liver plasma)
   rate = (1 - f_shunts) * Qpo * Cpo_P
23. flow portal shunts: P (portal vein plasma) => P (hepatic vein plasma)
   rate = f_shunts * Qpo * Cpo_P
24. outflow liver P: P (liver plasma) => P (hepatic vein plasma)
   rate = (1 - f_tpm) * (1 - f_shunts) * (Qpo + Qha) * Cli_plasma_P
   Shut down for porous media simulation.
25. outflow hepatic vein P: P (hepatic vein plasma) => P (venous blood plasma)
   rate = Qh * Chv_P
26. solute flux in liver P: P (liver plasma) => (nothing)
   rate = f_tpm * (1 - f_shunts) * (Qpo + Qha) * Cli_plasma_P
   Dummy reaction for TPM model.
27. solute flux out of liver P: (nothing) => P (hepatic vein plasma)
   rate = f_tpm * soluteflux_out_P
28. inflow lung P: P (venous blood plasma) => P (lung plasma)
   rate = Qlu * Cve_P
29. outflow lung P: P (lung plasma) => P (arterial blood plasma)
   rate = Qlu * Clu_plasma_P
30. inflow gut P: P (arterial blood plasma) => P (gut plasma)
   rate = Qgu * Car_P
31. outflow gut P: P (gut plasma) => P (portal vein plasma)
   rate = Qgu * Cgu_plasma_P
32. inflow rest P: P (arterial blood plasma) => P (rest plasma)
   rate = Qre * Car_P
33. outflow rest P: P (rest plasma) => P (venous blood plasma)
   rate = Qre * Cre_plasma_P
34. excretion P: P (kidney plasma) => P (urine)
   rate = KI__PEX_k * Vki_tissue * Cki_plasma_P
   NCIT:C75913
35. substrate import (SIM): S (liver plasma) <=> substrate S
   rate = LI__f_metabolism * Vli_tissue * LI__SIM_Vmax / LI__SIM_Km_S * (Cli_plasma_S - LI__S) / (1 + Cli_plasma_S / LI__SIM_Km_S + LI__S / LI__SIM_Km_S)
36. product export (PEX): product P <=> P (liver plasma)
   rate = LI__f_metabolism * Vli_tissue * LI__PEX_Vmax / LI__PEX_Km_P * (LI__P - Cli_plasma_P) / (1 + Cli_plasma_P / LI__PEX_Km_P + LI__P / LI__PEX_Km_P)
37. substrate to product conversion (S2PT) (biochemical reaction): substrate S => product P + toxic product T
   modifier: protein (enzyme)
   rate = LI__f_metabolism * (1 - LI__necrosis) * Vli_tissue * LI__protein * LI__S2PT_Vmax * LI__S / (LI__S + LI__S2PT_Km_S)
38. detoxification T (TDETOX) (biochemical reaction): toxic product T => (nothing)
   rate = LI__f_metabolism * (1 - LI__necrosis) * Vli_tissue * LI__TDETOX_Vmax * LI__T / (LI__T + LI__TDETOX_Km_T)
39. S inflow (biochemical reaction): (nothing) => S (liver plasma)
   rate = LI__flux_S_in
40. S outflow (biochemical reaction): S (liver plasma) => (nothing)
   rate = LI__Qli * Cli_plasma_S
41. P inflow (biochemical reaction): (nothing) => P (liver plasma)
   rate = LI__flux_P_in
42. P outflow (biochemical reaction): P (liver plasma) => (nothing)
   rate = LI__Qli * Cli_plasma_P
43. absorption S: S (gut) => S (gut plasma)
   rate = GU__F_S_abs * GU__absorption
44. excretion S (feces): S (gut) => S (feces)
   rate = (1 - GU__F_S_abs) * GU__absorption
45. PO application S: (nothing) => S (stomach)
   rate = GU__Ka_application_S / 60 * PODOSE_S / GU__Mr_S
46. dissolution S: S (stomach) => S (gut)
   rate = Ka_dis_S / 60 * GU__POSTOMACH_S / GU__Mr_S

Rules and equations
- f_shunts = f_cirrhosis
- f_tissue_loss = f_cirrhosis
- FVre = 1 - (FVgu + FVki + FVli + FVlu + FVve + FVar)
- FQre = 1 - (FQki + FQh)
- BSA = 0.024265 * (BW / 1)^0.5378 * (HEIGHT / 1)^0.3964
- CO = BW * COBW + (HR - HRrest) * COHRI / 60
- QC = CO / 1000 * 60
- Vgu = BW * FVgu
- Vki = BW * FVki
- Vli = BW * FVli
- Vlu = BW * FVlu
- Vre = BW * FVre
- Vve = BW * FVve - FVve / (FVar + FVve) * BW * Fblood * (1 - FVve - FVar)
- Var = BW * FVar - FVar / (FVar + FVve) * BW * Fblood * (1 - FVve - FVar)
- Vpo = (1 - HCT) * (BW * FVpo - FVpo / (FVar + FVve + FVpo + FVhv) * BW * Fblood * (1 - (FVar + FVve + FVpo + FVhv)))
- Vhv = (1 - HCT) * (BW * FVhv - FVhv / (FVar + FVve + FVpo + FVhv) * BW * Fblood * (1 - (FVar + FVve + FVpo + FVhv)))
- Qgu = QC * FQgu
- Qki = QC * FQki
- Qh = QC * FQh
- Qha = Qh - Qgu
- Qlu = QC * FQlu
- Qre = QC * FQre
- Qpo = Qgu
- Vki_plasma = Vki * Fblood * (1 - HCT)
- Vki_tissue = Vki * (1 - Fblood)
- Vli_plasma = Vli * Fblood * (1 - HCT)
- Vli_tissue = Vli * (1 - f_tissue_loss) * (1 - Fblood)
- Vlu_plasma = Vlu * Fblood * (1 - HCT)
- Vlu_tissue = Vlu * (1 - Fblood)
- Vgu_plasma = Vgu * Fblood * (1 - HCT)
- Vgu_tissue = Vgu * (1 - Fblood)
- Vre_plasma = Vre * Fblood * (1 - HCT)
- Vre_tissue = Vre * (1 - Fblood)
- Ki_S = 0.693 / ti_S * 60
- Xfeces_S = Afeces_S * Mr_S
- Xurine_P = Aurine_P * Mr_P
- d(IVDOSE_S)/dt = (-iv_S) * Mr_S + Ri_S
- d(cum_dose_S)/dt = Ri_S
- LI__SIM_Vmax = LI__S2PT_Vmax * 100
- LI__PEX_Vmax = LI__S2PT_Vmax * 100
- LI__necrosis = {1 if LI__T > LI__T_threshold; otherwise 0}
- LI__protein = {1 * 0.5 if abs(LI__pattern - 0) < 1e-06; 1.14061 * LI__position if abs(LI__pattern - 1) < 1e-06; 4.5528 * (1 - (1 - LI__position)^10 / ((1 - LI__position)^10 + 0.25^10)) if abs(LI__pattern - 2) < 1e-06; 0.890251 * (1 - LI__position) if abs(LI__pattern - 3) < 1e-06; 2.39397 * (1 - LI__position^10 / (LI__position^10 + 0.25^10)) if abs(LI__pattern - 4) < 1e-06; LI__protein_random if abs(LI__pattern - 4) < 1e-06; otherwise LI__protein_random}
- d(LI__tsim)/dt = 1
- GU__absorption = GU__SABS_k * Vgu * Cgu_S
- d(PODOSE_S)/dt = (-GU__application_S) * GU__Mr_S
- d(GU__POSTOMACH_S)/dt = (GU__application_S - GU__dissolution_S) * GU__Mr_S

Parameters
BW (body weight [kg]) = 75 kg; HEIGHT (height [cm]) = 170 cm; HR (heart rate [1/min]) = 70 1/min; HRrest (heart rate [1/min]) = 70 1/min; COBW (cardiac output per bodyweight [ml/s/kg]) = 1.548 ml/s/kg; COHRI (increase of cardiac output per heartbeat [ml/min*min]) = 150 ml; Fblood (blood fraction of organ volume) = 0.02; HCT (hematocrit) = 0.51; FVgu (gut fractional tissue volume) = 0.0171 l/kg; FVki (kidney fractional tissue volume) = 0.0044 l/kg; FVli (liver fractional tissue volume) = 0.021 l/kg; FVlu (lung fractional tissue volume) = 0.0076 l/kg
FVve (venous fractional tissue volume) = 0.0514 l/kg; FVar (arterial fractional tissue volume) = 0.0257 l/kg; FVpo (portal fractional tissue volume) = 0.001 l/kg; FVhv (hepatic venous fractional tissue volume) = 0.001 l/kg; FQgu (gut fractional tissue blood flow) = 0.18; FQki (kidney fractional tissue blood flow) = 0.19; FQh (hepatic (venous side) fractional tissue blood flow) = 0.215; FQlu (lung fractional tissue blood flow) = 1; conversion_min_per_day (Conversion factor min to hours) = 1440 min/day; f_cirrhosis (severity of cirrhosis [0, 0.95]) = 0; PODOSE_S (oral dose S [mg]) = 0 mg; Ka_dis_S (Ka_dis [1/hr] dissolution tal) = 2 1/hr
Mr_S (Molecular weight S [g/mole]) = 100 g/mole; IVDOSE_S (IV bolus dose S [mg]) = 0 mg; ti_S (injection time S [s]) = 10 second; Ri_S (Ri [mg/min] rate of infusion S) = 0 mg/min; cum_dose_S (Cumulative dose due to infusion S) = 0 mg; Mr_P (Molecular weight P [g/mole]) = 100 g/mole; f_tpm (global flag for porous media modifications) = 0; soluteflux_out_S (value for out solute flux from pm simulation) = 0 mmole/min; soluteflux_out_P (value for out solute flux from pm simulation) = 0 mmole/min; KI__PEX_k (rate urinary excretion Pvastatin metabolites) = 1 1/min; LI__f_metabolism (flag to change rate of metabolism) = 1; LI__f_tpm (flag for porous media modifications) = 0
LI__position (position within the lobulus in [0, 1] (pp, pv)) = 0.5; LI__pattern (flag for zonation pattern) = 0; LI__protein_random (random value set via initial assignment) = 0.5; LI__cf_protein (conversion factor for dimensionless species) = 1 1/mmole; LI__T_threshold (T threshold for necrosis [mM]) = 5 mmole/liter; LI__tsim (simulation time) = 0 min; LI__Qli (bloodlow of liver) = 0 l/min; LI__SIM_Km_S (Km for S import) = 0.5 mmole/liter; LI__PEX_Km_P (Km for P export) = 0.5 mmole/liter; LI__S2PT_Vmax (Vmax for S to P + T conversion) = 0.05 mmole/min/l; LI__S2PT_Km_S (Km for S to P + T conversion) = 0.5 mmole/liter; LI__TDETOX_Vmax (Vmax for T detoxification) = 0.005 mmole/min/l
LI__TDETOX_Km_T (Km for T detoxification) = 0.5 mmole/liter; LI__flux_S_in (inflow S) = 0 mmole/min; LI__flux_P_in (inflow P) = 0 mmole/min; GU__F_S_abs (fraction absorbed S) = 1; GU__SABS_k (rate of S absorption) = 1 1/min; GU__POSTOMACH_S (oral dose in stomach S [mg]) = 0 mg; GU__Ka_application_S (Ka [1/hr] application S) = 1000 1/hr; GU__Mr_S (Molecular weight S [g/mole]) = 100 g/mole